Pathway: glycine biosynthesis
Organism: Leptospira interrogans serogroup Icterohaemorrhagiae serovar copenhageni (strain Fiocruz L1-130)

Class: Amino-acid biosynthesis

Sub-pathway: glycine from L-serine
Step 1 of 1: Serine hydroxymethyltransferase, gene glyA (LIC_12335), UniProt Q72PY2, EC 2.1.2.1
  (6R)-5,10-methylene-5,6,7,8-tetrahydrofolate + glycine + H2O = (6S)-5,6,7,8-tetrahydrofolate + L-serine [RHEA:15481]
  Cofactors: pyridoxal 5'-phosphate
  Location: Cytoplasm
  Evidence for the pathway: by sequence model
